Automatic matches of the figure's words to Homo sapiens gene names (unchecked): FAM171A1, CSF2RA, TRIM46, PROM2, KCNA4, DDR2, MDM2, RALBP1, TP53, ELAVL3, RASA4, MATK, KERA, DDR1, CDC37, ROR1, MUSK, FER, PPM1M

Caption: Ingenuity pathway analysis indicating pazopanib. The red geometric shape indicates an increase in measurement. The green geometric shape indicates a decrease in measurement. The orange geometric shape indicates an increase in prediction of the activity of connected signaling node. The blue geometric node indicates a decrease in prediction of the activity of connected signaling node. The glow around a geometric shape indicates activity when opposite of measurement. The orange line indicates an interaction leading to activation. The blue line indicates an interaction leading to inhibition. The yellow line indicates findings inconsistent with state of downstream molecule. The grey line indicates effect not predicted.
Paper: Case report of recurrent fibromatosis with laryngeal involvement: Treatment based on network analyses of NGS data. Nathan Lloyd, et al. Mol Clin Oncol. 2022 Mar;16(3):73. PMC8848739, F4
Pathway figure: Case report of recurrent fibromatosis with laryngeal involvement: Treatment based on network analyses of NGS data
